Marine Polysaccharides: Occurrence, Enzymatic Degradation and Utilization
Marine Polysaccharides: Occurrence, Enzymatic Degradation and Utilization. Marcus Bäumgen, et al. Chembiochem. 2021 Jul 1;22(13):2247-2256. PMC8360166, F1

Metabolic carrageenan degradation pathway by CAZymes based on current knowledge.[, , , ] The oligosaccharides on the top represent a section of a larger polysaccharide chain. A number in combination with an ‘S’ attached to a sugar represents the position of sulfate groups.
